Curated chemical-gene interactions, Comparative Toxicogenomics Database
Organism: Rattus norvegicus

The compound results in decreased expression of mRNA:
- Foxa2, Gja1, Vdr (PMID 34283317)

The compound results in decreased expression of protein:
- Foxa2, Vdr (PMID 34283317)

The compound results in decreased activity of protein:
- Gsk3b (PMID 34283317)

Interactions in context:
- the compound promotes the reaction [CTNNB1 protein binds to GJA1 promoter] (PMID 34283317)
- the compound promotes the reaction [Ketamine results in increased expression of CTNNB1 protein] (PMID 36334642)
- the compound inhibits the reaction [FOXA2 protein binds to GJA1 promoter] (PMID 34283317)
- Benzo(a)pyrene promotes the reaction [the compound results in decreased expression of GJA1 mRNA] (PMID 34283317)
- the compound promotes the reaction [9,10-Dimethyl-1,2-benzanthracene results in decreased expression of GJA1 mRNA] (PMID 36863560)
- the compound promotes the reaction [9,10-Dimethyl-1,2-benzanthracene results in decreased expression of GJA1 protein] (PMID 36863560)
- the compound promotes the reaction [Benzo(a)pyrene results in decreased expression of GJA1 mRNA] (PMID 34283317)
- the compound promotes the reaction [Benzo(a)pyrene results in decreased expression of GJA1 protein] (PMID 34283317)
- the compound results in decreased expression of and affects the localization of GJA1 protein (PMID 34283317)
- the compound inhibits the reaction [Ketamine results in increased phosphorylation of GSK3B protein] (PMID 36334642)
- the compound promotes the reaction [Ketamine results in decreased expression of TRPC3 protein] (PMID 36334642)

Effects on cell and tissue processes:
- the compound promotes the reaction [9,10-Dimethyl-1,2-benzanthracene results in decreased gap junction channel activity], in Liver, Epithelial Cells, Cell Line (PMID 36863560)
- the compound promotes the reaction [Benzo(a)pyrene results in decreased gap junction-mediated intercellular transport], in Liver, Epithelial Cells, Cell Line (PMID 34283317)
- the compound results in decreased gap junction-mediated intercellular transport, in Liver, Epithelial Cells, Cell Line (PMID 34283317)
- the compound results in increased negative regulation of cell population proliferation, in Neuroglia, Cell Line, Tumor (PMID 32668280)
- the compound results in increased negative regulation of protein localization to membrane, in Liver, Epithelial Cells, Cell Line (PMID 34283317)
- [the compound results in increased negative regulation of protein localization to membrane] which affects the localization of GJA1 protein, in Liver, Epithelial Cells, Cell Line (PMID 34283317)
- the compound inhibits the reaction [Benzo(a)pyrene results in increased negative regulation of protein localization to nucleus], in Liver, Epithelial Cells, Cell Line (PMID 34283317)
- the compound inhibits the reaction [[Benzo(a)pyrene results in increased negative regulation of protein localization to nucleus] which affects the localization of CTNNB1 protein], in Liver, Epithelial Cells, Cell Line (PMID 34283317)
- the compound promotes the reaction [Ketamine results in increased positive regulation of astrocyte differentiation], in Hippocampus, Stem Cells (PMID 36334642)
- the compound results in increased positive regulation of canonical Wnt signaling pathway, in Liver, Epithelial Cells, Cell Line (PMID 34283317)
- the compound inhibits the reaction [Ketamine results in increased positive regulation of neuron differentiation], in Hippocampus, Stem Cells (PMID 36334642)
- the compound results in increased positive regulation of protein localization to nucleus, in Liver, Epithelial Cells, Cell Line (PMID 34283317)
- [the compound results in increased positive regulation of protein localization to nucleus] which affects the localization of CTNNB1 protein, in Liver, Epithelial Cells, Cell Line (PMID 34283317)

Compound: Chir 99021 (MeSH C473711)
